yeast-GEM: Amino sugar and nucleotide sugar metabolism
Organism: Saccharomyces cerevisiae S288C
10 reactions and 13 genes.

reaction | equation | compartment | EC | gene rule | PMID
phosphoglucosamine mutase | alpha-D-glucosamine 1-phosphate <-> alpha-D-glucosamine 6-phosphate | cytoplasm | 5.4.2.3 | PCM1 | 8174553
glucosamine-6-phosphate deaminase | alpha-D-glucosamine 6-phosphate + H2O -> ammonium + D-fructose 6-phosphate | cytoplasm | - | - | 369615
N-acetylglucosamine-6-phosphate synthase | acetyl-CoA + alpha-D-glucosamine 6-phosphate -> coenzyme A + H+ + N-acetyl-D-glucosamine 6-phosphate | cytoplasm | 2.3.1.4 | GNA1 | 9867860
phosphoacetylglucosamine mutase | N-acetyl-D-glucosamine 6-phosphate <-> N-acetyl-alpha-D-glucosamine 1-phosphate | cytoplasm | 5.4.2.3 | PCM1 | 8174553
UDP-N-acetylglucosamine diphosphorylase | H+ + N-acetyl-alpha-D-glucosamine 1-phosphate + UTP <-> diphosphate + UDP-N-acetyl-alpha-D-glucosamine | cytoplasm | 2.7.7.23 | QRI1 | 16408321
chitin synthase | UDP-N-acetyl-alpha-D-glucosamine -> chitin + H+ + UDP | cytoplasm | 2.4.1.16 | CHS3 or CHS2 or CHS1 | 16408321
chitin deacetylase | chitin [cytoplasm] + H2O [cytoplasm] -> acetate [cytoplasm] + chitosan [cell envelope] + H+ [cytoplasm] | several | 3.5.1.41 | CDA1 or CDA2 | -
[1,4-(N-Acetyl-beta-D-glucosaminyl)]n glycanohydrolase | chitin + H2O <-> N-Acetyl-D-glucosamine | cytoplasm | 3.2.1.14 | CTS2 or CTS1 | -
NADH:ferricytochrome-b5 oxidoreductase | NADH + 2 ferricytochrome b5 <-> H+ + NAD + 2 ferrocytochrome b5 | endoplasmic reticulum membrane | 1.6.2.2 | CBR1 or PGA3 | -
NADH-cytochrome b5 reductase 1 (EC 1.6.2.2) (Microsomal cytochrome b reductase) (P35) | NADH + 2 ferricytochrome b5 <-> H+ + NAD + 2 ferrocytochrome b5 | mitochondrion | 1.6.2.2 | CBR1 or MCR1 or PGA3 | -

Genes: CDA1, CDA2, CHS3, CHS2, CHS1, GNA1, PCM1, QRI1, CBR1, PGA3, MCR1, CTS2, CTS1